# HERV1;Other
Organism: Homo sapiens
Source: Almen2009, classes

Members (9):
1. ERVFC1, ERVFC1-1, ERVFRD-1, ERVMER34-1, ERVPABLB-1, ERVS71-1, ERVW-1, Q9N2J8, Q9N2K0